A lipid-related gene of Rattus norvegicus (LIPID MAPS Proteome Database).

GO process: ceramide biosynthetic process (IEA); regulation of ceramide biosynthetic process (IEA)
GO component: integral component of endoplasmic reticulum membrane (IEA)
Domains: Sphingomyelin synthase-like domain; Sterile alpha motif domain; Sterile alpha motif, type 1; Sterile alpha motif/pointed domain

Name of this entry: Samd8, sterile alpha motif domain containing 8 (Rattus norvegicus).